EC 1.13.12.7: firefly luciferase (BRENDA) (part 4 of 7)

Michelini, E.; Cevenini, L.; Mezzanotte, L.; Ablamsky, D.; Southworth, T.; Branchini, B.R.; Roda, A. Combining intracellular and secreted bioluminescent reporter proteins for multicolor cell-based assays (2008), Photochem. Photobiol. Sci., 7, 212-217.
Organisms: Gaussia princeps, Photinus pyralis, Pyrophorus plagiophthalamus
Protein: Q9BLZ2 [Gaussia princeps]; Q27758 [Photinus pyralis]; click beetle [Pyrophorus plagiophthalamus]
Substrates and products: D-luciferin + O2 + ATP -> oxidized D-luciferin + CO2 + H2O + AMP + diphosphate + hv [Pyrophorus plagiophthalamus, Photinus pyralis, Gaussia princeps]
Cloning: expressed in Escherichia coli [Pyrophorus plagiophthalamus]; expressed in Escherichia coli strain JM109 [Photinus pyralis]; expressed in HepG2 cells [Gaussia princeps]
Names used: beetle luciferase [Pyrophorus plagiophthalamus]; CBG99luc (red-emitting luciferase, commercial preparation) [Pyrophorus plagiophthalamus]; CBRluc (green-emitting luciferase, commercial preparation) [Pyrophorus plagiophthalamus]; firefly luciferase [Photinus pyralis, Gaussia princeps]; Ppy (recombinant firefly luciferase) [Photinus pyralis]; Ppy GR-TS (green-emitting luciferase) [Photinus pyralis]; Ppy RE-TS (red-emitting luciferase) [Photinus pyralis]

Noda, K.; Goto, H.; Murakami, Y.; Ahmed, A.B.; Kuroda, A. Endotoxin assay by bioluminescence Using mutant firefly luciferase (2010), Anal. Biochem., 397, 152-155.
Organisms: Photinus pyralis
Substrates and products: D-aminoluciferin + ATP + O2 -> ? (assay at 37°C. 5 min); D-luciferin + O2 -> ? (10 microM, assay at pH 7.5)
Activators (+): MS-275
Inhibitors (-): 3,5-diphenyl-1,2,4-oxadiazole; 3-[5-(2-fluorophenyl)-1,2,4-oxadiazol-3-yl]benzoic acid (decrease of Fluc proteolysis, 2 microM); 3-[5-(2-methoxyphenyl)-1,2,4-oxadiazol-3-yl]benzoic acid; 3-[5-(3-chlorophenyl)-1,2,4-oxadiazol-3-yl]benzoic acid; 3-[5-(3-methoxyphenyl)-1,2,4-oxadiazol-3-yl]benzoic acid; 3-[5-(4-chlorophenyl)-1,2,4-oxadiazol-3-yl]benzoic acid; 3-[5-[2-(trifluoromethyl)phenyl]-1,2,4-oxadiazol-3-yl]benzoic acid; 3-[5-[4-(trifluoromethyl)phenyl]-1,2,4-oxadiazol-3-yl]benzoic acid; 4-methyl-N-(phenylmethyl)benzenesulfonamide; 4-[5-(2-chlorophenyl)-1,2,4-oxadiazol-3-yl]benzoic acid; 4-[5-(2-fluorophenyl)-1,2,4-oxadiazol-3-yl]benzoic acid; 4-[5-(3-chlorophenyl)-1,2,4-oxadiazol-3-yl]benzoic acid; 4-[5-(3-fluorophenyl)-1,2,4-oxadiazol-3-yl]benzoic acid; geneticin (induces nonsense suppression); gentamicin (induces nonsense suppression); Limulus amebocyte lysate (decreased luminescence intensity to 10%); N-(6-methoxy-1,3-benzothiazol-2-yl)-3-methylthiophene-2-carboxamide; N-(6-methyl-1,3-benzothiazol-2-yl)thiophene-2-carboxamide
Ki: 0.0014 mM for 4-[5-(2-chlorophenyl)-1,2,4-oxadiazol-3-yl]benzoic acid; 0.03 mM for 4-[5-(3-chlorophenyl)-1,2,4-oxadiazol-3-yl]benzoic acid
Specific activity: 41 relative luminescence units
Variants: AC571TG (nonsense mutation); 10fold higher luminescence intensity of mutant enzyme luciferase FM compared to wild-type luciferase
pH optimum: 7.5 (assay at)
Temperature optimum: 37 °C (assay at)
Cloning: expression in HEK-293 cells or Grip-Tite 293 MSR cells
Application: medicine (use in endotoxin detection method)
Names used: firefly luciferase; fluc; luciferase FM (mutant luciferase)

Tafreshi, N.K.h.; Sadeghizadeh, M.; Emamzadeh, R.; Ranjbar, B.; Naderi-Manesh, H.; Hosseinkhani, S. Site-directed mutagenesis of firefly luciferase: implication of conserved residue(s) in bioluminescence emission spectra among firefly luciferases (2008), Biochem. J., 412, 27-33.
Organisms: Lampyris turkestanicus
Protein: Q5UFR2 (wild-type emits green light)
Substrates and products: D-luciferin + ATP + O2 -> oxidized D-luciferin + CO2 + H2O + AMP + diphosphate + hv (assay at 25°C, pH 7.8)
Metals and ions: Mg2+ (required)
KM: 0.01612 mM for D-luciferin (wild-type luciferase); 0.023 mM for D-luciferin (mutant H245N); 0.026 mM for D-luciferin (mutant H431Y); 0.03 mM for D-luciferin (mutant S284T); 0.135 mM for ATP (wild-type luciferase); 0.168 mM for ATP (mutant H245N); 0.1872 mM for ATP (mutant H431Y); 0.2484 mM for ATP (mutant S284T)
Specific activity: 11500000000000 relative light units/mg, mutant H245N; 15000000000000 relative light units/mg, wild-type luciferase; 2500000000000 relative light units/mg, mutant H431Y; 3600000000000 relative light units/mg, mutant S284T
Variants: H245N (red- and green-emitting luciferase, increase in thermostability, about 25% decrease in relative activity); H431Y (red- and green-emitting luciferase, about 85% decrease in relative acitivity); S284T (red-emitting luciferase, about 75% decrease in relative activity)
pH optimum: 7.8 (assay at); 8 (wild-type luciferase, mutant S284T); 8.5 (mutant H245N and H431Y)
Temperature optimum: 24 °C (wild-type luciferase, mutant H245N and H431Y); 25 °C (assay at); 30 °C (mutant S284T)
Thermal stability: 15-40 °C (at 35°C native luciferase completely inactive, mutant H245N still 80% residual activity, mutant S284T and H431Y about 20% residual activity)
Cloning: expression in Escherichia coli BL21
Purification: Ni-NTA Sepharose
Application: biotechnology (imaging technology)
Names used: firefly luciferase

Koksharov, M.I.; Ugarova, N.N. Random mutagenesis of Luciola mingrelica firefly luciferase. Mutant enzymes with bioluminescence spectra showing low pH sensitivity (2008), Biochemistry (Moscow), 73, 862-869.
Organisms: Luciola mingrelica
Protein: Q26304
Substrates and products: luciferin + ATP + O2 -> oxidized luciferin + CO2 + H2O + AMP + diphosphate + hv
Variants: F16L (lower pH-dependence of bioluminescence spectra, about 40% decrease in specific activity); F16L/A40S (bioluminescence spectra independent from pH in range of pH 6.0-7.8, about 80% decrease in specific activity); S118C (increased thermostability, about 30% increase in specific activity); Y35H (bioluminescence spectra independent from pH in range of pH 6.0-7.8, about 40% decrease in specific activity); Y35N (bioluminescence spectra independent from pH in range of pH 6.0-7.8, about 30% decrease in specific activity)
pH optimum: 7.8 (assay at, shift in bioluminescence spectra to red region by increase in temperature to 42°C)
pH range: 6-7.8 (bioluminescence spectra independent from pH, for mutants Y35N, Y35H and F16L/A40S)
Temperature optimum: shift in bioluminescence spectra to red region by increase in temperature to 42°C
Thermal stability: 42 °C (50% decrease in activity after 6.9 min for wild-type luciferase, for mutant S118C after 13.4 min)
Cloning: expression in Escherichia coli BL21 and XL1blue
Purification: gel filtration
Names used: firefly luciferase

Moradi, A.; Hosseinkhani, S.; Naderi-Manesh, H.; Sadeghizadeh, M.; Alipour, B.S. Effect of charge distribution in a flexible loop on the bioluminescence color of firefly luciferases (2009), Biochemistry, 48, 575-582.
Organisms: Photinus pyralis
Protein: P08659 (naturally green-emitting luciferase at pH 7.8)
Substrates and products: D-luciferin + ATP + O2 -> luciferyl-adenylate + diphosphate; luciferyl-adenylate -> oxyluciferin + hnu
KM: 0.006 mM for D-luciferin (mutant ins356E); 0.009 mM for D-luciferin (mutant ins356K); 0.011 mM for D-luciferin (wild-type luciferase); 0.015 mM for D-luciferin (mutant ins356R); 0.018 mM for D-luciferin (mutant ins356Q); 0.1 mM for ATP (mutant ins356R); 0.105 mM for ATP (mutant ins356E); 0.105 mM for ATP (mutant ins356Q); 0.11 mM for ATP (mutant ins356K); 0.12 mM for ATP (wild-type luciferase)
Variants: ins356E (green and red emitting light at pH 7.8, at pH 5.5 red-emitting luciferase, 97% increase in specific activity); ins356K (green and red emitting light at pH 7.8, at pH 5.5 red-emitting luciferase, 18% decrease in specific activity); ins356Q (at pH 5.5 red-emitting luciferase, increase in thermostability, 6% decrease in specific activity); ins356R (green and red emitting light at pH 7.8, at pH 5.5 red-emitting luciferase, 12% decrease in specific activtiy)
Molecular weight: 62000 Da (SDS-PAGE)
pH optimum: 5.5 (shift of emission spectra to red region); 7.8
Thermal stability: 40 °C (complete inactivation, mutant ins356Q still 20% residual activity)
Cloning: expression in Escherichia coli BL21
Purification: Ni-NTA Sepharose, yield of 95%
Names used: firefly luciferase; Ppy

Kim, J.; Moon, C.H.; Jung, S.; Paik, S.R. alpha-Synuclein enhances bioluminescent activity of firefly luciferase by facilitating luciferin localization (2009), Biochim. Biophys. Acta, 1794, 309-314.
Organisms: Photinus pyralis
Substrates and products: luciferin + ATP + O2 -> oxidized luciferin + CO2 + H2O + AMP + diphosphate + hv
Metals and ions: Mg2+ (required)
Activators (+): alpha-synuclein (dose-dependent enhancement of oxyluciferin formation, maximum rate of bioluminescence independent upon ATP concentration)
KM: 0.074 mM for Luciferin (0.5 mM ATP, in presence of alpha-synuclein); 0.086 mM for ATP (0.094 mM luciferin, in presence of alpha-synuclein); 0.088 mM for Luciferin (0.2 mM ATP, in presence of alpha-synuclein); 0.114 mM for ATP (0.094 mM luciferin, without alpha-synuclein); 0.114 mM for ATP (0.188 mM luciferin, in presence of alpha-synuclein); 0.134 mM for Luciferin (0.15 mM ATP, in presence of alpha-synuclein); 0.157 mM for ATP (0.188 mM luciferin, without alpha-synuclein); 0.188 mM for Luciferin (0.15 mM ATP, without alpha-synuclein); 0.189 mM for Luciferin (0.5 mM ATP, without alpha-synuclein); 0.192 mM for Luciferin (0.2 mM ATP, without alpha-synuclein); 0.197 mM for Luciferin (0.1 mM ATP, without alpha-synuclein); 0.218 mM for Luciferin (0.1 mM ATP, in presence of alpha-synuclein)
pH optimum: 7.8 (assay at)
Names used: firefly luciferase

Inouye, S. Firefly luciferase: an adenylate-forming enzyme for multicatalytic functions (2010), Cell. Mol. Life Sci., 67, 387-404.
Organisms: Aquatica lateralis, Cratomorphus distinctus, Hotaria unmunsana, Lampyris noctiluca, Lampyris turkestanicus, Lampyroidea maculata, Luciola cruciata, Luciola mingrelica, Luciola parvula, Photinus pyralis, Photuris pensylvanica, Phrixothrix hirtus, Phrixothrix vivianii, Pyrearinus termitilluminans, Pyrocoelia miyako, Pyrocoelia rufa, Pyrophorus mellifluus, Pyrophorus plagiophthalamus
Protein: Q01158 [Aquatica lateralis]; Q5USC8 [Cratomorphus distinctus]; Q8T6U3 [Hotaria unmunsana]; Q27688 [Lampyris noctiluca]; Q5UFR2 [Lampyris turkestanicus]; Q1WLP6 [Lampyroidea maculata]; P13129 [Luciola cruciata]; Q26304 [Luciola mingrelica]; luicfease (Q25118) [Luciola parvula]; P08659 [Photinus pyralis]; Q27757 [Photuris pensylvanica]; Q9U4U7 [Phrixothrix hirtus]; Q9U4U8 [Phrixothrix vivianii]; Q26076 [Pyrocoelia miyako]; Q9GPF9 [Pyrocoelia rufa]; LUC (Q717B6) [Pyrophorus mellifluus]; Luc (Q718F0) [Pyrophorus plagiophthalamus]
Substrates and products: 4'-methyl-D-luciferin + ATP + O2 -> ? [Photinus pyralis]; 5-methylluciferin + ATP + O2 -> ? [Photinus pyralis]; 6'-amino-D-luciferin + ATP + O2 -> ? [Photinus pyralis]; D-5,5-dimethylluciferyl-adenylate + O2 -> ? (yellow-green color of luminescence) [Photinus pyralis]; D-5,5-dimethylluciferyl-adenylate + O2 + ATP -> ? (red color of luminescence) [Pyrophorus plagiophthalamus]; D-luciferin + ATP + O2 <=> luciferyl-adenylate + diphosphate [Luciola cruciata]; D-luciferin + ATP + O2 <=> luciferyl-adenylate + diphosphate + H2O + hv [Photinus pyralis]; D-naphthylluciferin + ATP + O2 -> ? [Photinus pyralis]; D-quinolylluciferin + ATP + O2 -> ? [Photinus pyralis]; dehydroluciferin + ATP <=> dehydroluciferyl-AMP + diphosphate [Photinus pyralis, Luciola cruciata]; lauric acid + ATP + CoA -> lauroyl-CoA + AMP + diphosphate [Photinus pyralis, Luciola cruciata]; linoleic acid + ATP + CoA -> linoleoyl-CoA + AMP + diphosphate (linoleic acid concentration above 10 microM has an inhibitory effect) [Photinus pyralis]; luciferyl-adenylate + O2 => oxyluciferin + AMP + CO2 + hv [Photinus pyralis, Luciola cruciata]; R-COOH + ATP <=> R-CO-AMP + diphosphate [Photinus pyralis, Luciola cruciata]
Cofactors: ATP [Photinus pyralis]; CoA [Photinus pyralis]
Metals and ions: Mg2+ (essential) [Photinus pyralis, Luciola cruciata, Pyrophorus plagiophthalamus]
Activators (+): ATP (essential for luminescence reaction) [Luciola cruciata, Pyrophorus plagiophthalamus]; ATP (essential for luminescence reaction, initiates luminescence reaction) [Photinus pyralis]; CoA (prevents rapid decay of light emission) [Photinus pyralis]; diphosphate (stimulates light production under some conditions) [Photinus pyralis]; molecular oxygen (essential for luminescence reaction) [Photinus pyralis, Luciola cruciata, Pyrophorus plagiophthalamus]; Triphosphate (stimulates light production under some conditions) [Photinus pyralis]
Inhibitors (-): 2-phenylbenzothiazole [Photinus pyralis]; 5'-O-[N-(dehydroluciferyl)sulfamoyl]adenosine (competitive inhibitor) [Photinus pyralis]; AMP [Photinus pyralis]; arachidonic acid (concentration above 10 microM) [Photinus pyralis]; ATP [Photinus pyralis]; bromoform [Photinus pyralis]; dehydroluciferin [Luciola cruciata, Photinus pyralis]; dehydroluciferyl adenylate [Luciola cruciata, Photinus pyralis]; diphosphate (depending on conditions) [Photinus pyralis]; Halothane (non-competitive inhibitor) [Photinus pyralis]; L-luciferin [Luciola cruciata, Photinus pyralis]; linoleic acid (concentration above 10 microM) [Photinus pyralis]; lipoic acid [Photinus pyralis]; myristic acid [Photinus pyralis]; N-pyridin-2-ylbenzamide [Photinus pyralis]; oleic acid (concentration above 10 microM) [Photinus pyralis]; oxyluciferin [Luciola cruciata, Photinus pyralis]; pifithrin-alpha (20 microM, above 95% inhibition) [Photinus pyralis]
Ki: for dehydroluciferyl adenylate (value between 0.0000025 - 0.00125 mM) [Luciola cruciata]; for 5'-O-[hydroxy({[(2Z)-2-(6-oxo-1,3-benzothiazol-2(6H)-ylidene)-2,3-dihydro-1,3-thiazol-4-yl]carbonyl}oxy)phosphoryl]adenosine (value between 0.0000025-0.00125 mM) [Photinus pyralis]; for oxyluciferin (value between 0.0005-0.002 mM) [Photinus pyralis, Luciola cruciata]; for L-luciferin (value between 0.003-0.004 mM) [Luciola cruciata]; 0.000026 mM for lipoic acid [Photinus pyralis]; 0.000034 mM for 5'-O-[N-(dehydroluciferyl)sulfamoyl]adenosine (for D-luciferin) [Photinus pyralis]; 0.000041 mM for 5'-O-[N-(dehydroluciferyl)sulfamoyl]adenosine (for MgATP2-) [Photinus pyralis]; 0.00034 mM for 5'-O-[N-(dehydroluciferyl)sulfamoyl]adenosine (for luciferyl adenylate) [Photinus pyralis]; 0.00053 mM for myristic acid [Photinus pyralis]; 0.003-0.004 mM for L-luciferin [Photinus pyralis]
IC50: 0.00005 mM for lipoic acid [Photinus pyralis]; 0.000069 mM for N-pyridin-2-ylbenzamide [Photinus pyralis]; 0.00068 mM for myristic acid [Photinus pyralis]
KM: 0.0024 mM for D-luciferin (native luciferase) [Photinus pyralis, Luciola cruciata]; 0.0047 mM for D-luciferin (recombinant luciferase) [Photinus pyralis, Luciola cruciata]; 0.00741 mM for lauric acid [Photinus pyralis]; 0.0136 mM for linoleic acid [Photinus pyralis]; 0.015 mM for D-luciferin [Photinus pyralis]; 0.0163 mM for lauric acid [Luciola cruciata]; 0.16 mM for ATP [Photinus pyralis]
Specific activity: lower luminescence activity when another substrate than D-luciferin is used: only 10% luminescence activity with 6'-amino-D-luciferin, only 5% luminescence activity with 4'-methyl-D-luciferin, only 7% luminescence activity with D-quinolylluciferin, only 1.5% luminescence activity with D-naphthylluciferin, only 16% luminescence activity with D-5,5-dimethylluciferyl-adenylate [Photinus pyralis]
Function: physiological function (fatty acyl-CoA synthesis, acyl-adenylate/thioester-forming enzyme) [Photinus pyralis, Luciola cruciata]
Variants: chimeric protein with fatty acyl-CoA synthetase, EC 6.2.1.3, 4% of luminescence activity from wild-tpe luciferase activity [Photinus pyralis]; S286N (red bioluminescence) [Luciola cruciata]
pH optimum: 5.4 (red emitted light) [Photinus pyralis]; 7.6 (yellow-green emitted light) [Photinus pyralis]
pH range: 7.5-8.5 [Photinus pyralis]
Cloning: expression in Escherichia coli [Photinus pyralis]
Purification: ammonium sulfate precipitation, gel filtration, hydroxyapatite HPLC [Luciola cruciata, Aquatica lateralis]; gel filtration, affinity chromatography [Photinus pyralis]
Names used: firefly luciferase [Photinus pyralis, Luciola cruciata]; luciferase [Cratomorphus distinctus, Phrixothrix vivianii, Phrixothrix hirtus, Lampyris turkestanicus, Luciola mingrelica, Pyrophorus plagiophthalamus, Aquatica lateralis, Photuris pensylvanica, Pyrocoelia miyako, Pyrocoelia rufa, Luciola parvula, Hotaria unmunsana, Lampyris noctiluca, Lampyroidea maculata, Pyrophorus mellifluus, Pyrearinus termitilluminans]

Berger, F.; Paulmurugan, R.; Bhaumik, S.; Gambhir, S.S. Uptake kinetics and biodistribution of 14C-D-luciferin--a radiolabeled substrate for the firefly luciferase catalyzed bioluminescence reaction: impact on bioluminescence based reporter gene imaging (2008), Eur. J. Nucl. Med. Mol. Imaging, 35, 2275-2285.
Organisms: Photinus pyralis
Substrates and products: D-luciferin + ATP + O2 -> oxyluciferin + CO2 + AMP + hv + diphosphate
Metals and ions: Mg2+ (required)
pH optimum: 7.8 (assay at)
Cloning: expression in HEK-293T cells
Application: analysis (optical bioluminescence-based molecular imaging)
Names used: firefly luciferase; fluc

Mehrabi, M.; Hosseinkhani, S.; Ghobadi, S. Stabilization of firefly luciferase against thermal stress by osmolytes (2008), Int. J. Biol. Macromol., 43, 187-191.
Organisms: Photinus pyralis
Substrates and products: luciferin + O2 + ATP -> ? (assay at pH 7.8)
Metals and ions: Mg2+ (required)
Molecular weight: 62000 Da (SDS-PAGE)
Temperature optimum: 25 °C; 30 °C (in presence of sucrose, proline or sorbitol)
Thermal stability: no activity at 40°C; 35 °C (about 70% loss of activity within 10 min, no residual activity after 60 min, in presence of osmolytes higher residual activity after 60 min: 90% with 1.5 M sucrose, 50% with 1.5 M sorbitol, 35% with 1.5 M proline)
Stability: sorbitol, proline and sucrose with strong stabilizing effect on firefly luciferase activity at 35°C
Cloning: expression in Escherichia coli BL21
Purification: Ni-NTA Sepharose, yield of 95%
Names used: firefly luciferase

Marques, S.M.; Esteves da Silva, J.C. Firefly bioluminescence: a mechanistic approach of luciferase catalyzed reactions (2009), IUBMB Life, 61, 6-17.
Organisms: Photinus pyralis
Protein: P08659
Substrates and products: D-luciferin + ATP <=> diphosphate + luciferyl-adenylate; D-luciferyl-adenylate + O2 => oxyluciferin + CO2 + AMP + hv
Metals and ions: Mg2+
Inhibitors (-): diphosphate
Function: physiological function (catalyzes visible light emission)
pH optimum: 5-6 (red emitted light); 7.5-7.8 (yellow-green emitted light)
Temperature optimum: shift of emission to red emitting light
Application: analysis (analytical assay of metabolites like ATP, CoA, pyrophosphate, AMP); biotechnology (molecular biology studies with luciferase as reproter gene, bioimaging)
Names used: Luc; luciferase; oxygen 4-oxidoreductase

Heitman, L.H.; van Veldhoven, J.P.; Zweemer, A.M.; Ye, K.; Brussee, J.; IJzerman, A.P. False positives in a reporter gene assay: identification and synthesis of substituted N-pyridin-2-ylbenzamides as competitive inhibitors of firefly luciferase (2008), J. Med. Chem., 51, 4724-4729.
Organisms: Luciola mingrelica
Substrates and products: D-luciferin + ATP + O2 <=> luciferyl-AMP + diphosphate (assay at pH 7.8); luciferyl-AMP + O2 <=> oxyluciferin + hv + CO2 + AMP + diphosphate
Metals and ions: Mg2+ (required)
Inhibitors (-): 1-phenyl-3-(5-phenylpyridin-2-yl)urea (10 microM, 20% inhibition); 2,4-dimethoxy-N-(5-methylpyridin-2-yl)benzamide; 3,4-dichloro-N-(5-phenylpyridin-2-yl)benzamide (10 microM, 13% inhibition); 3,4-dimethoxy-N-(5-phenylpyridin-2-yl)benzamide (10 microM, 26% inhibition); 3-chloro-N-(5-phenylpyridin-2-yl)benzamide; 4-(1-methylethoxy)-N-(5-phenylpyridin-2-yl)benzamide (10 microM, 12% inhibition); 4-(dimethylamino)-N-(5-phenylpyridin-2-yl)benzamide (10 microM, 35% inhibition); 4-amino-N-(5-phenylpyridin-2-yl)benzamide; 4-chloro-N-(5-phenylpyridin-2-yl)benzamide; 4-methoxy-N-(5-phenylpyridin-2-yl)benzamide (10 microM, 28% inhibition); 4-methyl-N-(5-phenylpyridin-2-yl)benzamide (10 microM, 18% inhibition); N-(5-methylpyridin-2-yl)benzamide; N-(5-phenylpyridin-2-yl)benzamide (10 microM, 27% inhibition); N-(5-phenylpyridin-2-yl)butanamide (10 mciroM, 22% inhibition); N-(5-phenylpyridin-2-yl)cyclohexanecarboxamide; N-(6-phenylpyridin-2-yl)benzamide (10 microM, 30% inhibition); N-benzyl-5-phenylpyridin-2-amine (10 microM, 20% inhibition); N-quinolin-2-ylbenzamide; N-[5-(3,4-dichlorophenyl)pyridin-2-yl]benzamide (10 microM, 4% inhibition); N-[5-(3-chlorophenyl)pyridin-2-yl]benzamide (10 microM, 38% inhibition); N-[5-(4-chlorophenyl)pyridin-2-yl]benzamide; N-[5-(4-methoxyphenyl)pyridin-2-yl]benzamide; N-[5-(4-methylphenyl)pyridin-2-yl]benzamide (10 microM, 51% inhibition); N-[5-(4-tert-butylphenyl)pyridin-2-yl]benzamide (10 microM, 49% inhibition); N-[5-[4-(1-methylethoxy)phenyl]pyridin-2-yl]benzamide (10 microM, 38% inhibition); N-[5-[4-(dimethylamino)phenyl]pyridin-2-yl]benzamide (10 microM, 14% inhibition); N-[5-[4-(trifluoromethyl)phenyl]pyridin-2-yl]benzamide (10 microM, 39% inhibition); phenyl (5-phenylpyridin-2-yl)carbamate
IC50: 0.000069 mM for N-(5-phenylpyridin-2-yl)benzamide; 0.00016 mM for 3-chloro-N-(5-phenylpyridin-2-yl)benzamide; 0.00031 mM for N-[5-(4-methoxyphenyl)pyridin-2-yl]benzamide; 0.00056 mM for N-[5-(4-chlorophenyl)pyridin-2-yl]benzamide; 0.0012 mM for 4-amino-N-(5-phenylpyridin-2-yl)benzamide; 0.0024 mM for N-(5-phenylpyridin-2-yl)cyclohexanecarboxamide; 0.0064 mM for N-(5-methylpyridin-2-yl)benzamide; 0.007 mM for N-quinolin-2-ylbenzamide
KM: 0.003 mM for ATP (150 microM luciferin, two-site binding model); 0.0038 mM for ATP (150 microM luciferin, presence of 1 microM of N-quinolin-2-ylbenzamide, two-site binding model); 0.012 mM for Luciferin (90 microM ATP); 0.016 mM for Luciferin (90 microM ATP, presence of 0.1 microM of N-quinolin-2-ylbenzamide); 0.053 mM for Luciferin (90 microM ATP, presence of 1 microM of N-quinolin-2-ylbenzamide); 0.094 mM for ATP (150 microM luciferin, presence of 1 microM of N-quinolin-2-ylbenzamide, two-site binding model); 0.138 mM for ATP (150 microM luciferin, two-site binding model)
Names used: firefly luciferase

Auld, D.S.; Zhang, Y.Q.; Southall, N.T.; Rai, G.; Landsman, M.; Maclure, J.; Langevin, D.; Thomas, C.J.; Austin, C.P.; Inglese, J. A basis for reduced chemical library inhibition of firefly luciferase obtained from directed evolution (2009), J. Med. Chem., 52, 1450-1458.
Organisms: Photinus pyralis, Photuris pensylvanica
Inhibitors (-): 2-(2-chlorophenyl)-6-methoxy-1,3-benzothiazole [Photinus pyralis, Photuris pensylvanica]; 2-(2-fluorophenyl)-6-methoxy-1,3-benzothiazole [Photinus pyralis, Photuris pensylvanica]; 2-(2-methoxyphenyl)-1,3-benzothiazole [Photinus pyralis, Photuris pensylvanica]; 2-(3,4-dimethoxyphenyl)-1,3-benzothiazole [Photinus pyralis, Photuris pensylvanica]; 2-(3,4-dimethoxyphenyl)-6-methoxy-1,3-benzothiazole [Photinus pyralis, Photuris pensylvanica]; 2-(3-fluorophenyl)-1,3-benzothiazole [Photinus pyralis, Photuris pensylvanica]; 2-(3-fluorophenyl)-6-methoxy-1,3-benzothiazole [Photinus pyralis, Photuris pensylvanica]; 2-(4-chlorophenyl)-1,3-benzothiazole [Photinus pyralis, Photuris pensylvanica]; 2-(4-chlorophenyl)-6-methoxy-1,3-benzothiazole [Photinus pyralis, Photuris pensylvanica]; 2-(4-fluorophenyl)-6-methoxy-1,3-benzothiazole [Photinus pyralis, Photuris pensylvanica]; 2-(4-methoxyphenyl)-1,3-benzothiazole [Photinus pyralis, Photuris pensylvanica]; 2-(5-biphenyl-4-yl-1,2,4-oxadiazol-3-yl)pyridine [Photinus pyralis, Photuris pensylvanica]; 2-(5-furan-2-yl-1,2,4-oxadiazol-3-yl)pyridine [Photinus pyralis, Photuris pensylvanica]; 2-(5-pyridin-4-yl-1,2,4-oxadiazol-3-yl)pyridine [Photinus pyralis, Photuris pensylvanica]; 2-[5-(2-methoxyphenyl)-1,2,4-oxadiazol-3-yl]pyridine [Photinus pyralis, Photuris pensylvanica]; 3-(2-methoxyphenyl)-5-phenyl-1,2,4-oxadiazole [Photinus pyralis, Photuris pensylvanica]; 3-methyl-2-[(E)-phenyldiazenyl]phenol [Photinus pyralis, Photuris pensylvanica]; 3-pyridin-2-yl-1,2,4-oxadiazol-5-yl biphenyl-4-carboxylate [Photinus pyralis, Photuris pensylvanica]; 4-(1,3-benzothiazol-2-yl)-N,N-dimethylaniline [Photinus pyralis, Photuris pensylvanica]; 4-(1,3-benzothiazol-2-yl)benzonitrile [Photinus pyralis, Photuris pensylvanica]; 4-(5-furan-2-yl-1,2,4-oxadiazol-3-yl)pyridine [Photinus pyralis, Photuris pensylvanica]; 4-(6-methoxy-1,3-benzothiazol-2-yl)-N,N-dimethylaniline [Photinus pyralis, Photuris pensylvanica]; 4-(6-methoxy-1,3-benzothiazol-2-yl)benzonitrile [Photinus pyralis, Photuris pensylvanica]; 4-[3-(2-methoxyphenyl)-1,2,4-oxadiazol-5-yl]pyridine [Photinus pyralis, Photuris pensylvanica]; 4-[5-(2-methoxyphenyl)-1,2,4-oxadiazol-3-yl]-N,N-dimethylaniline [Photinus pyralis, Photuris pensylvanica]; 5-(2,4-dimethoxyphenyl)-3-phenyl-1,2,4-oxadiazole [Photinus pyralis, Photuris pensylvanica]; 5-(2-fluorophenyl)-3-(4-methoxyphenyl)-1,2,4-oxadiazole [Photinus pyralis, Photuris pensylvanica]; 5-(4-fluorophenyl)-3-(3-methylphenyl)-1,2,4-oxadiazole [Photinus pyralis, Photuris pensylvanica]; 6-methoxy-2-(2-methoxyphenyl)-1,3-benzothiazole [Photinus pyralis, Photuris pensylvanica]; 6-methoxy-2-(3-methylphenyl)-1,3-benzothiazole [Photinus pyralis, Photuris pensylvanica]; 6-methoxy-2-(4-methoxyphenyl)-1,3-benzothiazole [Photinus pyralis, Photuris pensylvanica]; 6-methoxy-2-[2-(2-methylbenzyl)phenyl]-1,3-benzothiazole [Photinus pyralis, Photuris pensylvanica]; 6-methoxy-2-[3-(2-methylbenzyl)phenyl]-1,3-benzothiazole [Photinus pyralis, Photuris pensylvanica]; N-[3-(6-methoxy-1,3-benzothiazol-2-yl)phenyl]acetamide [Photinus pyralis, Photuris pensylvanica]; N-[4-(1,3-benzothiazol-2-yl)phenyl]acetamide [Photinus pyralis, Photuris pensylvanica]
IC50: 0.000038 mM for 2-(5-biphenyl-4-yl-1,2,4-oxadiazol-3-yl)pyridine [Photuris pensylvanica]; 0.00004 mM for 3-pyridin-2-yl-1,2,4-oxadiazol-5-yl biphenyl-4-carboxylate [Photuris pensylvanica]; 0.000054 mM for 5-(2,4-dimethoxyphenyl)-3-phenyl-1,2,4-oxadiazole [Photuris pensylvanica]; 0.00008 mM for 2-(5-biphenyl-4-yl-1,2,4-oxadiazol-3-yl)pyridine [Photinus pyralis]; 0.00008 mM for 2-[5-(2-methoxyphenyl)-1,2,4-oxadiazol-3-yl]pyridine [Photuris pensylvanica]; 0.0002 mM for 5-(2,4-dimethoxyphenyl)-3-phenyl-1,2,4-oxadiazole [Photinus pyralis]; 0.0002 mM for 4-(1,3-benzothiazol-2-yl)-N,N-dimethylaniline [Photinus pyralis]; 0.0003 mM for 5-(2-fluorophenyl)-3-(4-methoxyphenyl)-1,2,4-oxadiazole [Photuris pensylvanica]; 0.00032 mM for 4-[5-(2-methoxyphenyl)-1,2,4-oxadiazol-3-yl]-N,N-dimethylaniline [Photuris pensylvanica]; 0.00032 mM for 4-(1,3-benzothiazol-2-yl)-N,N-dimethylaniline [Photuris pensylvanica]; 0.00036 mM for 2-(4-methoxyphenyl)-1,3-benzothiazole [Photuris pensylvanica]; 0.0005 mM for 4-[5-(2-methoxyphenyl)-1,2,4-oxadiazol-3-yl]-N,N-dimethylaniline [Photinus pyralis]; 0.0005 mM for 2-(2-fluorophenyl)-6-methoxy-1,3-benzothiazole [Photuris pensylvanica]; 0.00058 mM for 5-(4-fluorophenyl)-3-(3-methylphenyl)-1,2,4-oxadiazole [Photuris pensylvanica]; 0.0006 mM for 3-(2-methoxyphenyl)-5-phenyl-1,2,4-oxadiazole [Photuris pensylvanica]; 0.0006 mM for 2-(2-fluorophenyl)-6-methoxy-1,3-benzothiazole [Photinus pyralis]; 0.00067 mM for 6-methoxy-2-(3-methylphenyl)-1,3-benzothiazole [Photuris pensylvanica]; 0.0007 mM for 4-(6-methoxy-1,3-benzothiazol-2-yl)-N,N-dimethylaniline [Photinus pyralis]; 0.00086 mM for 2-(4-fluorophenyl)-6-methoxy-1,3-benzothiazole [Photuris pensylvanica]; 0.001 mM for 2-(4-methoxyphenyl)-1,3-benzothiazole [Photinus pyralis]; 0.0011 mM for 2-(3-fluorophenyl)-6-methoxy-1,3-benzothiazole [Photuris pensylvanica]; 0.0013 mM for 2-(5-furan-2-yl-1,2,4-oxadiazol-3-yl)pyridine [Photuris pensylvanica]; 0.0013 mM for 2-(4-fluorophenyl)-6-methoxy-1,3-benzothiazole [Photinus pyralis]; 0.0014 mM for 3-pyridin-2-yl-1,2,4-oxadiazol-5-yl biphenyl-4-carboxylate [Photinus pyralis]; 0.0014 mM for 2-(4-chlorophenyl)-1,3-benzothiazole [Photuris pensylvanica]; 0.0015 mM for 2-(3-fluorophenyl)-6-methoxy-1,3-benzothiazole [Photinus pyralis]; 0.0015 mM for 6-methoxy-2-(3-methylphenyl)-1,3-benzothiazole [Photinus pyralis]; 0.0017 mM for 5-(4-fluorophenyl)-3-(3-methylphenyl)-1,2,4-oxadiazole [Photinus pyralis]; 0.0019 mM for 2-(5-pyridin-4-yl-1,2,4-oxadiazol-3-yl)pyridine [Photuris pensylvanica]; 0.0019 mM for N-[3-(6-methoxy-1,3-benzothiazol-2-yl)phenyl]acetamide [Photuris pensylvanica]; 0.0019 mM for 2-(3,4-dimethoxyphenyl)-1,3-benzothiazole [Photuris pensylvanica]; 0.0021 mM for 4-(1,3-benzothiazol-2-yl)benzonitrile [Photuris pensylvanica]; 0.0022 mM for 6-methoxy-2-(4-methoxyphenyl)-1,3-benzothiazole [Photinus pyralis]; 0.0024 mM for 4-(5-furan-2-yl-1,2,4-oxadiazol-3-yl)pyridine [Photuris pensylvanica]; 0.0027 mM for 4-(6-methoxy-1,3-benzothiazol-2-yl)-N,N-dimethylaniline [Photuris pensylvanica]; 0.0028 mM for 2-[5-(2-methoxyphenyl)-1,2,4-oxadiazol-3-yl]pyridine [Photinus pyralis]; 0.0028 mM for 5-(2-fluorophenyl)-3-(4-methoxyphenyl)-1,2,4-oxadiazole [Photinus pyralis]; 0.0028 mM for 2-(3,4-dimethoxyphenyl)-6-methoxy-1,3-benzothiazole [Photinus pyralis]; 0.0029 mM for N-[3-(6-methoxy-1,3-benzothiazol-2-yl)phenyl]acetamide [Photinus pyralis]; 0.003 mM for N-[4-(1,3-benzothiazol-2-yl)phenyl]acetamide [Photinus pyralis]; 0.0031 mM for N-[4-(1,3-benzothiazol-2-yl)phenyl]acetamide [Photuris pensylvanica]; 0.0032 mM for 6-methoxy-2-(2-methoxyphenyl)-1,3-benzothiazole [Photinus pyralis]; 0.0032 mM for 2-(3,4-dimethoxyphenyl)-1,3-benzothiazole [Photinus pyralis]; 0.0035 mM for 2-(4-chlorophenyl)-6-methoxy-1,3-benzothiazole [Photinus pyralis]; 0.0038 mM for 2-(4-chlorophenyl)-6-methoxy-1,3-benzothiazole [Photuris pensylvanica]; 0.0038 mM for 2-(3,4-dimethoxyphenyl)-6-methoxy-1,3-benzothiazole [Photuris pensylvanica]; 0.0041 mM for 6-methoxy-2-(4-methoxyphenyl)-1,3-benzothiazole [Photuris pensylvanica]
IC50: 0.0043 mM for 6-methoxy-2-[2-(2-methylbenzyl)phenyl]-1,3-benzothiazole [Photuris pensylvanica]; 0.0045 mM for 2-(4-chlorophenyl)-1,3-benzothiazole [Photinus pyralis]; 0.0048 mM for 4-[3-(2-methoxyphenyl)-1,2,4-oxadiazol-5-yl]pyridine [Photuris pensylvanica]; 0.0049 mM for 2-(2-chlorophenyl)-6-methoxy-1,3-benzothiazole [Photuris pensylvanica]; 0.0054 mM for 2-(2-chlorophenyl)-6-methoxy-1,3-benzothiazole [Photinus pyralis]; 0.0056 mM for 6-methoxy-2-(2-methoxyphenyl)-1,3-benzothiazole [Photuris pensylvanica]; 0.0057 mM for 4-(6-methoxy-1,3-benzothiazol-2-yl)benzonitrile [Photinus pyralis]; 0.0061 mM for 4-(6-methoxy-1,3-benzothiazol-2-yl)benzonitrile [Photuris pensylvanica]; 0.0063 mM for 4-(1,3-benzothiazol-2-yl)benzonitrile [Photinus pyralis]; 0.0077 mM for 2-(2-methoxyphenyl)-1,3-benzothiazole [Photuris pensylvanica]; 0.0078 mM for 2-(3-fluorophenyl)-1,3-benzothiazole [Photuris pensylvanica]; 0.0083 mM for 3-(2-methoxyphenyl)-5-phenyl-1,2,4-oxadiazole [Photinus pyralis]; 0.0089 mM for 6-methoxy-2-[2-(2-methylbenzyl)phenyl]-1,3-benzothiazole [Photinus pyralis]; 0.0113 mM for 2-(2-methoxyphenyl)-1,3-benzothiazole [Photinus pyralis]; 0.0134 mM for 6-methoxy-2-[3-(2-methylbenzyl)phenyl]-1,3-benzothiazole [Photinus pyralis]; 0.0144 mM for 2-(5-pyridin-4-yl-1,2,4-oxadiazol-3-yl)pyridine [Photinus pyralis]; 0.0171 mM for 2-(5-furan-2-yl-1,2,4-oxadiazol-3-yl)pyridine [Photinus pyralis]; 0.024 mM for 4-[3-(2-methoxyphenyl)-1,2,4-oxadiazol-5-yl]pyridine [Photinus pyralis]; 0.024 mM for 4-(5-furan-2-yl-1,2,4-oxadiazol-3-yl)pyridine [Photinus pyralis]; 0.0242 mM for 2-(3-fluorophenyl)-1,3-benzothiazole [Photinus pyralis]; 0.03 mM for 6-methoxy-2-[3-(2-methylbenzyl)phenyl]-1,3-benzothiazole [Photuris pensylvanica]
pH optimum: 7.2 (assay at) [Photinus pyralis, Photuris pensylvanica]
Names used: firefly luciferase [Photinus pyralis, Photuris pensylvanica]; lucPpe [Photuris pensylvanica]; lucPpy [Photinus pyralis]

Chandran, S.S.; Williams, S.A.; Denmeade, S.R. Extended-release PEG-luciferin allows for long-term imaging of firefly luciferase activity in vivo (2009), Luminescence, 24, 35-38.
Organisms: Photinus pyralis
Substrates and products: 6'-amino-D-luciferin + ATP -> ? + hv; D-luciferin + ATP + O2 -> oxidized luciferin + AMP + CO2 + diphosphate + hv; polyethylene glycol-6-amino-D-luciferin -> ? + hv (longer light emission)
Cofactors: ATP (necessary)
Cloning: expression in PC3 cells
Application: medicine (observing tumours)
Names used: firefly luciferase; PC3-Luc